Organism: Haemophilus influenzae Rd KW20
Source: RegPrecise 3
Regulator type: RNA regulatory element
Size: 4 genes in 1 operons
Method: comparative genomics reconstruction; positions are relative to the first gene's start codon

Regulated operons:
Operon leuA-leuB-leuC-leuD
  Element: TTTATTTATGTTTCG... at -225 (score 17.7)
  leuA (HI0986): 2-isopropylmalate synthase (EC 2.3.3.13)
  leuB (HI0987): 3-isopropylmalate dehydrogenase (EC 1.1.1.85)
  leuC (HI0988): 3-isopropylmalate dehydratase large subunit (EC 4.2.1.33)
  leuD (HI0989): 3-isopropylmalate dehydratase small subunit (EC 4.2.1.33)

Regulon: Leu_leader regulon
Biological process: Branched-chain amino acid biosynthesis
Regulator family: RF00512
Regulog: Leu_leader - Pasteurellales
